One subsystem of iCBG21FR (BioModels MODEL2102050001), a genome-scale metabolic model of Corynebacterium glutamicum ATCC 13032: 18 reactions and 15 genes.

1. 3-oxoadipyl-CoA thiolase, EC 2.3.1.174, 2.3.1.16
   3-Oxoadipyl-CoA + CoA → Succinyl-CoA + Acetyl-CoA  (cytosol)
   Genes: lcl_NC_006958_1_prot_WP_003859251_1_2275
   Rhea 19482, 19483; KEGG R00829; MetaNetX MNXR94967

2. Acetyl-CoA C-acetyltransferase, EC 2.3.1.9
   2 Acetyl-CoA ⇌ CoA + Acetoacetyl-CoA  (cytosol)
   Genes: lcl_NC_006958_1_prot_WP_003859251_1_2275
   Rhea 21036, 21037; KEGG R00238; MetaNetX MNXR95194

3. Acetyl-CoA C-acyltransferase (butanoyl-CoA) (r), EC 2.3.1.16, 2.3.1.9
   Butanoyl-CoA + Acetyl-CoA ⇌ CoA + 3-Oxohexanoyl-CoA  (cytosol)
   Genes: lcl_NC_006958_1_prot_WP_003859251_1_2275
   Rhea 31111, 31114; KEGG R01177; MetaNetX MNXR95196

4. 1-deoxy-D-xylulose 5-phosphate synthase, EC 2.2.1.7
   Glyceraldehyde 3-phosphate + Pyruvate + H+ → 1-deoxy-D-xylulose 5-phosphate + CO2  (cytosol)
   Genes: lcl_NC_006958_1_prot_WP_011014741_1_1801
   Rhea 12608, 12607; KEGG R05636; MetaNetX MNXR97831

5. 1-deoxy-D-xylulose reductoisomerase, EC 1.1.1.267
   1-deoxy-D-xylulose 5-phosphate + H+ + NADPH → 2-C-methyl-D-erythritol 4-phosphate + NADP+  (cytosol)
   Genes: lcl_NC_006958_1_prot_WP_011014825_1_1913
   Rhea 13720, 13719; KEGG R05688; MetaNetX MNXR97830

6. 2-C-methyl-D-erythritol 4-phosphate cytidylyltransferase, EC 2.7.7.60
   2-C-methyl-D-erythritol 4-phosphate + H+ + CTP → 4-(cytidine 5'-diphospho)-2-C-methyl-D-erythritol + Diphosphate  (cytosol)
   Genes: lcl_NC_006958_1_prot_WP_011015289_1_2537
   Rhea 13432, 13431; KEGG R05633; MetaNetX MNXR96807

7. 4-(cytidine 5'-diphospho)-2-C-methyl-D-erythritol kinase, EC 2.7.1.148
   ATP + 4-(cytidine 5'-diphospho)-2-C-methyl-D-erythritol → H+ + ADP + 2-phospho-4-(cytidine 5'-diphospho)-2-C-methyl-D-erythritol  (cytosol)
   Genes: lcl_NC_006958_1_prot_WP_011013967_1_884
   Rhea 18440, 18438; KEGG R05634; MetaNetX MNXR96558

8. 2-C-methyl-D-erythritol 2,4-cyclodiphosphate synthase, EC 4.6.1.12
   2-phospho-4-(cytidine 5'-diphospho)-2-C-methyl-D-erythritol → CMP + 2-C-methyl-D-erythritol 2,4-cyclodiphosphate  (cytosol)
   Genes: lcl_NC_006958_1_prot_WP_011015288_1_2536
   Rhea 23867, 23865; KEGG R05637; MetaNetX MNXR101424

9. 2C-methyl-D-erythritol 2,4 cyclodiphosphate dehydratase
   NADH + 2-C-methyl-D-erythritol 2,4-cyclodiphosphate → NAD+ + H2O + 1-hydroxy-2-methyl-2-(E)-butenyl 4-diphosphate  (cytosol)
   Genes: lcl_NC_006958_1_prot_WP_003857537_1_1911
   MetaNetX MNXR101448

10. 1-hydroxy-2-methyl-2-(E)-butenyl 4-diphosphate reductase (dmpp), EC 1.17.1.2
   NADH + 1-hydroxy-2-methyl-2-(E)-butenyl 4-diphosphate + H+ → NAD+ + H2O + Dimethylallyl diphosphate  (cytosol)
   Genes: lcl_NC_006958_1_prot_WP_004568094_1_994 or lcl_NC_006958_1_prot_WP_011014303_1_1318
   MetaNetX MNXR97524

11. Dimethylallyltranstransferase, EC 2.5.1.1
   Dimethylallyl diphosphate + Isopentenyl diphosphate → Geranyl diphosphate + Diphosphate  (cytosol)
   Genes: lcl_NC_006958_1_prot_WP_011013676_1_461 or lcl_NC_006958_1_prot_WP_011265892_1_2065
   Rhea 22409, 22408; KEGG R01658; MetaNetX MNXR97512

12. Geranyltranstransferase, EC 2.5.1.10
   Geranyl diphosphate + Isopentenyl diphosphate → Farnesyl diphosphate + Diphosphate  (cytosol)
   Genes: lcl_NC_006958_1_prot_WP_003856785_1_963 or lcl_NC_006958_1_prot_WP_011013676_1_461 or lcl_NC_006958_1_prot_WP_011015115_1_2310 or lcl_NC_006958_1_prot_WP_011265892_1_2065
   Rhea 19361, 19362; KEGG R02003; MetaNetX MNXR99634

13. Octaprenyl pyrophosphate synthase, EC 2.5.1.90
   Farnesyl diphosphate + 5 Isopentenyl diphosphate → All-trans-Octaprenyl diphosphate + 5 Diphosphate  (cytosol)
   Genes: lcl_NC_006958_1_prot_WP_011013676_1_461
   Rhea 27800, 27799; KEGG R09248; MetaNetX MNXR102153

14. Isopentenyl-diphosphate D-isomerase, EC 5.3.3.2
   Isopentenyl diphosphate ⇌ Dimethylallyl diphosphate  (cytosol)
   Genes: lcl_NC_006958_1_prot_WP_020948619_1_2188
   Rhea 23287, 23284; KEGG R01123; MetaNetX MNXR100796

15. 1-hydroxy-2-methyl-2-(E)-butenyl 4-diphosphate reductase (ipdp), EC 1.17.1.2
   NADH + H+ + 1-hydroxy-2-methyl-2-(E)-butenyl 4-diphosphate → Isopentenyl diphosphate + NAD+ + H2O  (cytosol)
   Genes: lcl_NC_006958_1_prot_WP_004568094_1_994 or lcl_NC_006958_1_prot_WP_011014303_1_1318
   MetaNetX MNXR100874

16. Undecaprenyl-diphosphate synthase
   Isopentenyl diphosphate + All trans Decaprenyl diphosphate → Undecaprenyl diphosphate + Diphosphate  (cytosol)
   Genes: lcl_NC_006958_1_prot_WP_011015010_1_2167
   MetaNetX MNXR105052

17. UDPDPS2
   Isopentenyl diphosphate + (E,E,E,E,E,E,E,Z,Z) Decaprenyl diphosphate → Undecaprenyl diphosphate + Diphosphate  (cytosol)
   Genes: lcl_NC_006958_1_prot_WP_011015010_1_2167
   MetaNetX MNXR105053

18. 2C-methyl-D-erythritol 2,4 cyclodiphosphate dehydratase
   Ferredoxin (reduced form 4:2) + H+ + 2-C-methyl-D-erythritol 2,4-cyclodiphosphate → H2O + 1-hydroxy-2-methyl-2-(E)-butenyl 4-diphosphate + Ferredoxin (oxidized form 4:2)  (cytosol)
   Genes: lcl_NC_006958_1_prot_WP_003857537_1_1911
   MetaNetX MNXR101449

Genes: lcl_NC_006958_1_prot_WP_003859251_1_2275, lcl_NC_006958_1_prot_WP_011013967_1_884, lcl_NC_006958_1_prot_WP_011013676_1_461, lcl_NC_006958_1_prot_WP_011265892_1_2065, lcl_NC_006958_1_prot_WP_004568094_1_994, lcl_NC_006958_1_prot_WP_011014303_1_1318, lcl_NC_006958_1_prot_WP_011014825_1_1913, lcl_NC_006958_1_prot_WP_011014741_1_1801, lcl_NC_006958_1_prot_WP_003856785_1_963, lcl_NC_006958_1_prot_WP_011015115_1_2310, lcl_NC_006958_1_prot_WP_020948619_1_2188, lcl_NC_006958_1_prot_WP_003857537_1_1911, lcl_NC_006958_1_prot_WP_011015288_1_2536, lcl_NC_006958_1_prot_WP_011015289_1_2537, lcl_NC_006958_1_prot_WP_011015010_1_2167

Subsystem: G cgb00900